EC 3.1.1.41: cephalosporin-C deacetylase (BRENDA) (part 1 of 3)
KEGG pathways: Biosynthesis of secondary metabolites; Penicillin and cephalosporin biosynthesis

Protein in Thermotoga maritima: axeA (Q9WXT2) (gene TM0077) [Levisson 2012]; axeA (Q9WXT2) [Singh 2016, Hedge 2012, Singh 2017]
Reaction and mechanism in Thermotoga maritima: cephalosporin C + H2O = deacetylcephalosporin C + acetate (a catalytic mechanism in which this Ser hydroxyl rotation prevents reversal of the reaction and allows access of a water molecule for completion of the reaction) [Levisson 2012]
Natural substrates and products in Thermotoga maritima: cephalosporin C + H2O -> deacetylcephalosporin C + acetate [Levisson 2012]; the enzyme is active on a variety of acetylated compounds, including cephalosporin C, its esterase activity is confined to short-chain acyl esters of C2-C3 chain length [Levisson 2012]
Substrates and products in Thermotoga maritima: 4-nitrophenyl beta-D-xylopyranoside + H2O -> 4-nitrophenol + D-xylopyranose (4-nitrophenyl-beta-D-xylopyranoside monoacetates as substrates in a beta-xylosidase-coupled assay, TM0077 hydrolyzes acetate at positions 2, 3 and 4 with equal efficiencyas substrates in a ?-xylosidase-coupled assay) [Levisson 2012]; the enzyme is an acetyl esterase and not an acetyl xylan esterase, that shows no activity with xylan or acetylated xylan [Levisson 2012]; 1-naphthyl acetate + H2O -> 1-naphthol + acetate [Singh 2016, Singh 2017]; 2-(2-oxo-1,3-dihydroindol-3-yl) acetic acid + H2O -> ? [Singh 2016]; 4-methylumbelliferyl acetate + H2O -> 4-methylumbelliferol + acetate [Singh 2016, Singh 2017]; 7-aminocephalosporanic acid + H2O -> deacetyl 7-aminocephalosporanic acid + acetate [Singh 2016]; fluorescein dipropyloxymethyl ether + H2O -> ? [Singh 2016]; tetraacetylxylose + H2O -> ? [Singh 2016]; ((3-oxo-3H-spiro[isobenzofuran-1,9'-xanthene]-3',6'-diyl)bis(oxy))bis(methylene) bis(1-methylcyclopropane-1-carboxylate) + H2O -> ? [Hedge 2012]; ((3-oxo-3H-spiro[isobenzofuran-1,9'-xanthene]-3',6'-diyl)bis(oxy))bis(methylene) bis(2-methylacrylate) + H2O -> ? [Hedge 2012]; ((3-oxo-3H-spiro[isobenzofuran-1,9'-xanthene]-3',6'-diyl)bis(oxy))bis(methylene) dicyclobutanecarboxylate + H2O -> ? [Hedge 2012]; 4-nitrophenyl acetate + H2O -> 4-nitrophenol + acetate [Hedge 2012, Singh 2017]; 7-aminocephalosporanic acid + H2O -> acetate + deacetyl-7-aminocephalosporanic acid [Hedge 2012, Singh 2017]; fluorescein di(acetoxymethyl ether) + H2O -> ? [Hedge 2012, Singh 2017]; fluorescein dibutyloxymethyl ether + H2O -> ? [Hedge 2012]; fluorescein dicaproyloxymethyl ether + H2O -> ? [Hedge 2012]; fluorescein dipropanoyloxymethyl ether + H2O -> ? [Hedge 2012]; fluorescein divaleryloxymethyl ether + H2O -> ? [Hedge 2012]; 7-amino-cephalosporanic acid + H2O -> 7-amino-3-deacetylcephalosporanic acid + acetate [Singh 2017]; 7-aminocephalosporanic acid + H2O -> 7-amino-3-deacetylcephalosporanic acid + acetate [Singh 2017]; D-glucose pentaacetate + H2O -> D-glucose + acetate [Singh 2017]; D-glucose pentaacetate + H2O -> ? [Singh 2017]; D-xylose tetraacetate + H2O -> ? [Singh 2017]; D-xylose tetraacetate + H2O -> D-xylose + acetate [Singh 2017]; glucose pentaacetate + H2O -> ? + acetate [Singh 2017]; xylose tetraacetate + H2O -> ? + acetate [Singh 2017]
Metals and ions in Thermotoga maritima: Ca2+ (not required for activity, one calcium ion is located at the N-terminal region of helix alphaA-1, and is coordinated by the backbone carbonyl of Lys22 and the Glu26 carboxylate, Asp25 carboxylate contributes to the calcium binding via one of the coordinating water molecules. Another calcium ion is bound in a crystal packing interface between chain A and chain C' of a crystallographic symmetry-related hexamer and is coordinated by the carboxylates of GluA45 and AspA58 from one chain and the carboxylate from Glu C'45 (bidentate coordination) of the symmetry-related chain with three water molecules completing a capped-octahedral coordination sphere) [Levisson 2012]; no significant stimulation or reduction of enzyme activity in the presence of divalent metal ions or EDTA. In the paraoxon-bound structure, the diethylphosphate moiety is stabilized by hydrogen-bonding interactions with the oxyanion hole. One of the two ethyl arms of bound paraoxon points toward the larger pocket in the protein, while the other follows the groove of the small pocket. The two ethyl arms are stabilized by packing against Tyr92, Trp124, Pro228, Ile276, and His303 [Levisson 2012]
Inhibitors (-) in Thermotoga maritima: paraoxon (competitive irreversible inhibitors of esterases. Inhibition proceeds by the formation of a reversible Michaelis complex, followed by an irreversible step, the inhibitor binds covalently to the catalytic serine (Ser188), upon binding of inhibitor, the catalytic serine adopts an altered conformation) [Levisson 2012]; phenylmethylsulfonyl fluoride (competitive irreversible inhibitors of esterases. Inhibition proceeds by the formation of a reversible Michaelis complex, followed by an irreversible step, the inhibitor binds covalently to the catalytic serine (Ser188), upon binding of inhibitor, the catalytic serine adopts an altered conformation. In the PMSF-bound structure, the phenyl ring of the inhibitor is located in the small active site groove surrounded by hydrophobic residues Tyr92, Trp124, Pro228, Ile276, and His303. The sulfonyl group of PMSF makes hydrogen bonds with the backbone amides of Tyr92 and Gln189) [Levisson 2012]
Ki in Thermotoga maritima: inhibition kinetics [Levisson 2012]
KM in Thermotoga maritima: 0.00041 mM for fluorescein dibutyloxymethyl ether (pH 7.3, 25°C) [Hedge 2012]; 0.00051 mM for ((3-oxo-3H-spiro[isobenzofuran-1,9'-xanthene]-3',6'-diyl)bis(oxy))bis(methylene) bis(2-methylacrylate) (pH 7.3, 25°C) [Hedge 2012]; 0.00054 mM for ((3-oxo-3H-spiro[isobenzofuran-1,9'-xanthene]-3',6'-diyl)bis(oxy))bis(methylene) bis(1-methylcyclopropane-1-carboxylate) (pH 7.3, 25°C) [Hedge 2012]; 0.00096 mM for ((3-oxo-3H-spiro[isobenzofuran-1,9'-xanthene]-3',6'-diyl)bis(oxy))bis(methylene) dicyclobutanecarboxylate (pH 7.3, 25°C) [Hedge 2012]; 0.00097 mM for fluorescein dipropanoyloxymethyl ether (pH 7.3, 25°C) [Hedge 2012]; 0.001 mM for fluorescein divaleryloxymethyl ether (pH 7.3, 25°C) [Hedge 2012]; 0.0026 mM for fluorescein dicaproyloxymethyl ether (pH 7.3, 25°C) [Hedge 2012]; 0.0037 mM for fluorescein di(acetoxymethyl ether) (pH 7.3, 25°C) [Hedge 2012]; 0.76 mM for 4-nitrophenyl acetate (pH 7.3, 25°C) [Hedge 2012]; 20.8 mM for 7-aminocephalosporanic acid (pH 7.3, 25°C) [Hedge 2012]; 0.059 mM for xylose tetraacetate (mutant lacking 10 amino acids at N-terminus, pH 8.0, 50°C) [Singh 2017]; 0.134 mM for xylose tetraacetate (mutant lacking 4 amino acids at N-terminus, pH 8.0, 50°C) [Singh 2017]; 0.134 mM for xylose tetraacetate (wild-type including expression and purification tag, pH 8.0, 50°C) [Singh 2017]; 0.148 mM for 4-methylumbelliferyl acetate (wild-type including expression and purification tag, pH 8.0, 50°C) [Singh 2017]; 0.175 mM for 4-methylumbelliferyl acetate (mutant lacking 4 amino acids at N-terminus, pH 8.0, 50°C) [Singh 2017]; 0.175 mM for 4-nitrophenyl acetate (wild-type including expression and purification tag, pH 8.0, 50°C) [Singh 2017]; 0.187 mM for 4-methylumbelliferyl acetate (mutant lacking 10 amino acids at N-terminus, pH 8.0, 50°C) [Singh 2017]; 0.189 mM for xylose tetraacetate (wild-type, pH 8.0, 50°C) [Singh 2017]; 0.193 mM for 4-nitrophenyl acetate (wild-type, pH 8.0, 50°C) [Singh 2017]; 0.197 mM for 4-methylumbelliferyl acetate (wild-type, pH 8.0, 50°C) [Singh 2017]; 0.203 mM for Glucose pentaacetate (mutant lacking 4 amino acids at N-terminus, pH 8.0, 50°C) [Singh 2017]; 0.207 mM for Glucose pentaacetate (mutant lacking 10 amino acids at N-terminus, pH 8.0, 50°C) [Singh 2017]; 0.207 mM for Glucose pentaacetate (wild-type including expression and purification tag, pH 8.0, 50°C) [Singh 2017]; 0.224 mM for Glucose pentaacetate (wild-type, pH 8.0, 50°C) [Singh 2017]; 0.231 mM for 4-nitrophenyl acetate (mutant lacking 4 amino acids at N-terminus, pH 8.0, 50°C) [Singh 2017]
KM in Thermotoga maritima: 0.309 mM for 4-nitrophenyl acetate (mutant lacking 10 amino acids at N-terminus, pH 8.0, 50°C) [Singh 2017]; 1.12 mM for 7-aminocephalosporanic acid (mutant lacking 4 amino acids at N-terminus, pH 8.0, 50°C) [Singh 2017]; 1.135 mM for 7-aminocephalosporanic acid (wild-type, pH 8.0, 50°C) [Singh 2017]; 1.384 mM for 7-aminocephalosporanic acid (wild-type including expression and purification tag, pH 8.0, 50°C) [Singh 2017]; 1.563 mM for 7-aminocephalosporanic acid (mutant lacking 10 amino acids at N-terminus, pH 8.0, 50°C) [Singh 2017]
kcat in Thermotoga maritima: 15.5 s-1 for 7-aminocephalosporanic acid (mutant lacking 10 amino acids at N-terminus, pH 8.0, 50°C) [Singh 2017]; 20.2 s-1 for 7-aminocephalosporanic acid (mutant lacking 4 amino acids at N-terminus, pH 8.0, 50°C) [Singh 2017]; 23.8 s-1 for 7-aminocephalosporanic acid (wild-type, pH 8.0, 50°C) [Singh 2017]; 24.8 s-1 for 7-aminocephalosporanic acid (wild-type including expression and purification tag, pH 8.0, 50°C) [Singh 2017]; 32.2 s-1 for 4-methylumbelliferyl acetate (mutant lacking 10 amino acids at N-terminus, pH 8.0, 50°C) [Singh 2017]; 39.8 s-1 for 4-methylumbelliferyl acetate (mutant lacking 4 amino acids at N-terminus, pH 8.0, 50°C) [Singh 2017]; 42.7 s-1 for 4-methylumbelliferyl acetate (wild-type including expression and purification tag, pH 8.0, 50°C) [Singh 2017]; 47.8 s-1 for 4-nitrophenyl acetate (mutant lacking 10 amino acids at N-terminus, pH 8.0, 50°C) [Singh 2017]; 48.7 s-1 for 4-nitrophenyl acetate (mutant lacking 4 amino acids at N-terminus, pH 8.0, 50°C) [Singh 2017]; 60.3 s-1 for 4-nitrophenyl acetate (wild-type including expression and purification tag, pH 8.0, 50°C) [Singh 2017]; 63 s-1 for 4-methylumbelliferyl acetate (wild-type, pH 8.0, 50°C) [Singh 2017]; 96.2 s-1 for 4-nitrophenyl acetate (wild-type, pH 8.0, 50°C) [Singh 2017]; 169.8 s-1 for xylose tetraacetate (mutant lacking 10 amino acids at N-terminus, pH 8.0, 50°C) [Singh 2017]; 266.7 s-1 for xylose tetraacetate (mutant lacking 4 amino acids at N-terminus, pH 8.0, 50°C) [Singh 2017]; 280.7 s-1 for xylose tetraacetate (wild-type including expression and purification tag, pH 8.0, 50°C) [Singh 2017]; 293.2 s-1 for Glucose pentaacetate (mutant lacking 10 amino acids at N-terminus, pH 8.0, 50°C) [Singh 2017]; 295.5 s-1 for Glucose pentaacetate (mutant lacking 4 amino acids at N-terminus, pH 8.0, 50°C) [Singh 2017]; 323.2 s-1 for Glucose pentaacetate (wild-type including expression and purification tag, pH 8.0, 50°C) [Singh 2017]; 326 s-1 for xylose tetraacetate (wild-type, pH 8.0, 50°C) [Singh 2017]; 347 s-1 for Glucose pentaacetate (wild-type, pH 8.0, 50°C) [Singh 2017]
kcat/KM in Thermotoga maritima: 0.004 mM-1 s-1 for fluorescein divaleryloxymethyl ether (pH 7.3, 25°C) [Hedge 2012]; 0.0046 mM-1 s-1 for ((3-oxo-3H-spiro[isobenzofuran-1,9'-xanthene]-3',6'-diyl)bis(oxy))bis(methylene) bis(1-methylcyclopropane-1-carboxylate) (pH 7.3, 25°C) [Hedge 2012]; 0.015 mM-1 s-1 for fluorescein dibutyloxymethyl ether (pH 7.3, 25°C) [Hedge 2012]; 0.023 mM-1 s-1 for ((3-oxo-3H-spiro[isobenzofuran-1,9'-xanthene]-3',6'-diyl)bis(oxy))bis(methylene) dicyclobutanecarboxylate (pH 7.3, 25°C) [Hedge 2012]; 0.14 mM-1 s-1 for ((3-oxo-3H-spiro[isobenzofuran-1,9'-xanthene]-3',6'-diyl)bis(oxy))bis(methylene) bis(2-methylacrylate) (pH 7.3, 25°C) [Hedge 2012]; 0.14 mM-1 s-1 for fluorescein dicaproyloxymethyl ether (pH 7.3, 25°C) [Hedge 2012]; 0.83 mM-1 s-1 for 7-aminocephalosporanic acid (pH 7.3, 25°C) [Hedge 2012]; 6.4 mM-1 s-1 for fluorescein dipropanoyloxymethyl ether (pH 7.3, 25°C) [Hedge 2012]; 14.1 mM-1 s-1 for fluorescein di(acetoxymethyl ether) (pH 7.3, 25°C) [Hedge 2012]; 23 mM-1 s-1 for 4-nitrophenyl acetate (pH 7.3, 25°C) [Hedge 2012]; 9 mM-1 s-1 for 7-aminocephalosporanic acid (mutant lacking 10 amino acids at N-terminus, pH 8.0, 50°C) [Singh 2017]; 18 mM-1 s-1 for 7-aminocephalosporanic acid (mutant lacking 4 amino acids at N-terminus, pH 8.0, 50°C) [Singh 2017]; 18 mM-1 s-1 for 7-aminocephalosporanic acid (wild-type including expression and purification tag, pH 8.0, 50°C) [Singh 2017]; 21 mM-1 s-1 for 7-aminocephalosporanic acid (wild-type, pH 8.0, 50°C) [Singh 2017]; 155 mM-1 s-1 for 4-nitrophenyl acetate (mutant lacking 10 amino acids at N-terminus, pH 8.0, 50°C) [Singh 2017]; 171 mM-1 s-1 for 4-methylumbelliferyl acetate (mutant lacking 10 amino acids at N-terminus, pH 8.0, 50°C) [Singh 2017]; 211 mM-1 s-1 for 4-nitrophenyl acetate (mutant lacking 4 amino acids at N-terminus, pH 8.0, 50°C) [Singh 2017]; 228 mM-1 s-1 for 4-methylumbelliferyl acetate (mutant lacking 4 amino acids at N-terminus, pH 8.0, 50°C) [Singh 2017]; 289 mM-1 s-1 for 4-methylumbelliferyl acetate (wild-type including expression and purification tag, pH 8.0, 50°C) [Singh 2017]; 320 mM-1 s-1 for 4-methylumbelliferyl acetate (wild-type, pH 8.0, 50°C) [Singh 2017]; 344 mM-1 s-1 for 4-nitrophenyl acetate (wild-type including expression and purification tag, pH 8.0, 50°C) [Singh 2017]; 497 mM-1 s-1 for 4-nitrophenyl acetate (wild-type, pH 8.0, 50°C) [Singh 2017]; 1418 mM-1 s-1 for Glucose pentaacetate (mutant lacking 10 amino acids at N-terminus, pH 8.0, 50°C) [Singh 2017]
kcat/KM in Thermotoga maritima: 1456 mM-1 s-1 for Glucose pentaacetate (mutant lacking 4 amino acids at N-terminus, pH 8.0, 50°C) [Singh 2017]; 1555 mM-1 s-1 for Glucose pentaacetate (wild-type, pH 8.0, 50°C) [Singh 2017]; 1558 mM-1 s-1 for Glucose pentaacetate (wild-type including expression and purification tag, pH 8.0, 50°C) [Singh 2017]; 1725 mM-1 s-1 for xylose tetraacetate (wild-type, pH 8.0, 50°C) [Singh 2017]; 1994 mM-1 s-1 for xylose tetraacetate (mutant lacking 4 amino acids at N-terminus, pH 8.0, 50°C) [Singh 2017]; 2083 mM-1 s-1 for xylose tetraacetate (wild-type including expression and purification tag, pH 8.0, 50°C) [Singh 2017]; 2866 mM-1 s-1 for xylose tetraacetate (mutant lacking 10 amino acids at N-terminus, pH 8.0, 50°C) [Singh 2017]
Specific activity in Thermotoga maritima: 0.075 µmol/min/mg (substrate: 7-aminocephalosporanic acid, pH 8.0, 50°C, mutant enzyme P228A) [Singh 2017]; 0.075 µmol/min/mg (with 7-amino-cephalosporanic acid as substrate, mutant enzyme P228A, at pH 8.0 and 50°C) [Singh 2017]; 0.47 µmol/min/mg (substrate: 1-naphthyl acetate, pH 8.0, 50°C, mutant enzyme P228A) [Singh 2017]; 0.47 µmol/min/mg (with 1-naphthyl acetate as substrate, mutant enzyme P228A, at pH 8.0 and 50°C) [Singh 2017]; 1.78 µmol/min/mg (substrate: 4-nitrophenyl acetate, pH 8.0, 50°C, mutant enzyme P228A) [Singh 2017]; 1.78 µmol/min/mg (with 4-nitrophenyl acetate as substrate, mutant enzyme P228A, at pH 8.0 and 50°C) [Singh 2017]; 3.98 µmol/min/mg (substrate: 4-methylumbelliferyl acetate, pH 8.0, 50°C, mutant enzyme P228A) [Singh 2017]; 3.98 µmol/min/mg (with 4-methylumbelliferyl acetate as substrate, mutant enzyme P228A, at pH 8.0 and 50°C) [Singh 2017]; 10 µmol/min/mg (substrate: 7-aminocephalosporanic acid, pH 8.0, 50°C, wild-type enzyme) [Singh 2017]; 10 µmol/min/mg (with 7-amino-cephalosporanic acid as substrate, wild type enzyme, at pH 8.0 and 50°C) [Singh 2017]; 16.81 µmol/min/mg (substrate: 1-naphthyl acetate, pH 8.0, 50°C, wild-type enzyme) [Singh 2017]; 16.91 µmol/min/mg (with 1-naphthyl acetate as substrate, wild type enzyme, at pH 8.0 and 50°C) [Singh 2017]; 25.31 µmol/min/mg (substrate: D-glucose pentaacetate, pH 8.0, 50°C, mutant enzyme P228A) [Singh 2017]; 25.31 µmol/min/mg (with D-glucose pentaacetate as substrate, mutant enzyme P228A, at pH 8.0 and 50°C) [Singh 2017]; 29.8 µmol/min/mg (substrate: D-xylose tetraacetate, pH 8.0, 50°C, mutant enzyme P228A) [Singh 2017]; 29.8 µmol/min/mg (with D-xylose tetraacetate as substrate, mutant enzyme P228A, at pH 8.0 and 50°C) [Singh 2017]; 41.49 µmol/min/mg (substrate: 4-methylumbelliferyl acetate, pH 8.0, 50°C, wild-type enzyme) [Singh 2017]; 41.49 µmol/min/mg (with 4-methylumbelliferyl acetate as substrate, wild type enzyme, at pH 8.0 and 50°C) [Singh 2017]; 49.33 µmol/min/mg (substrate: 4-nitrophenyl acetate, pH 8.0, 50°C, wild-type enzyme) [Singh 2017]; 49.33 µmol/min/mg (with 4-nitrophenyl acetate as substrate, wild type enzyme, at pH 8.0 and 50°C) [Singh 2017]; 346.22 µmol/min/mg (substrate: D-xylose tetraacetate, pH 8.0, 50°C, wild-type enzyme) [Singh 2017]; 346.22 µmol/min/mg (with D-xylose tetraacetate as substrate, wild type enzyme, at pH 8.0 and 50°C) [Singh 2017]; 415.5 µmol/min/mg (substrate: D-glucose pentaacetate, pH 8.0, 50°C, wild-type enzyme) [Singh 2017]
Specific activity in Thermotoga maritima: 415.5 µmol/min/mg (with D-glucose pentaacetate as substrate, wild type enzyme, at pH 8.0 and 50°C) [Singh 2017]
Function in Thermotoga maritima: evolution (the enzyme is a member of the carbohydrate esterase family 7, CE7 family, showing a classic alpha/beta-hydrolase fold) [Levisson 2012]; the active site has a classic catalytic triad, consisting of Ser188 as the nucleophile, His303 as the proton acceptor/donor, and Asp274 as the acidic residue stabilizing the histidine. The catalytic serine Ser188 is located within a conserved pentapeptide sequence, Gly-X-Ser-X-Gly (GGSQG), characteristic of esterases and lipases, overview [Levisson 2012]
Localisation in Thermotoga maritima: cytosol (the enzyme has no predicted signal sequence) [Levisson 2012]
Variants in Thermotoga maritima: S188A (active site knockout) [Hedge 2012]; construction of truncation variants lacking four and ten residues of the N-terminal region. The truncations do not affect the secondary structure or the fold but modulate the oligomerization dynamics. A modest in substrate specificity for acetylated xylose is observed compared with acetylated glucose. Variants show a drastic reduction of 30-40°C in the optimum temperature for activity [Singh 2017]; P228A (the mutation does not affect the overall secondary, tertiary, and quaternary structures and moderately decreases the thermal stability. However, the wild type cis conformation of the 227-228 peptide bond adopts a trans conformation in the variant. The results suggest that the conserved proline residue is responsible for the cis conformation of the peptide and shapes the geometry of the active site. Elimination of the pyrrolidine ring results in the loss of van der Waals and hydrophobic interactions with both the alcohol and acyl moeities of the ester substrate, leading to significant impairment of the activity and perturbation of substrate specificity) [Singh 2017]; P228A (the mutation does not affect the overall secondary, tertiary, and quaternary structures, but has a significantly decreasing effect on the activity and moderately decreases the thermal stability of the enzyme. The wild type cis conformation of the 227-228 peptide bond adopts a trans conformation in the variant) [Singh 2017]
Subunits in Thermotoga maritima: hexamer (the relevant physiological oligomeric state of the enzyme is a hexamer, in the crystal structure, two hexamers in the asymmetric unit, that are related by a non-crystallographic two-fold axis, contain each a dimer of trimers with a back-to-back arrangement, enzyme quaternary structure, overview. Two main interfaces play an essential role in complex formation, the first interface between subunit A and B, and he second interface between A and F. The entrance to the internal cavity is blocked by three phenylalanine residues (Phe4), one for each of three monomers that compose half of the hexamer) [Levisson 2012]
Molecular weight in Thermotoga maritima: 76000-78000 Da (sedimentation equilibrium centrifugation, minor peak) [Singh 2017]; 210000-220000 Da (sedimentation equilibrium centrifugation, dominant peak) [Singh 2017]
pH optimum in Thermotoga maritima: 7.5 [Levisson 2012]; 7.3 (assay at) [Hedge 2012]; 8 [Singh 2017]; 8 (assay at) [Singh 2017]
pH range in Thermotoga maritima: 7.5-8.5 [Singh 2017]
Temperature optimum in Thermotoga maritima: 100 °C [Levisson 2012]; 25 °C (assay at) [Hedge 2012]; 50 °C (assay at) [Singh 2017]; 60-70 °C (truncation variants lacking four and ten residues of the N-terminus) [Singh 2017]; 95 °C (excessive auto-hydrolysis of the substrate at higher temperatures limits the assay at 95°C) [Singh 2017]
Thermal stability in Thermotoga maritima: 105 °C (the unfolding transition for the wild type occurs at a temperature higher than 105°C) [Singh 2017]
Crystal structure in Thermotoga maritima: purified recombinant selenomethionine-substituted and wild-type enzyme in complex with covalently bound phenylmethylsulfonyl fluoride and paraoxon, hanging drop vapour diffusion method, for selenomethionine-substituted enzyme: mixing of 500 nl of 15 mg/ml protein in 20 mM Tris pH 7.9, 150 mM NaCl, 0.25 mM TCEP, in presence or absence of inhibitors, with 500 nl of reservoir solution containing 20% w/v PEG-3000, 0.1 M HEPES pH 7.5, 0.2 M NaCl, and equilibration against 0.25 ml of reservoir solution, for wild-type enzyme: mixing of 100 nl of 22.8 mg/ml protein in 20 mM Tris pH 7.9, 150 mM NaCl, 0.25 mM TCEP, in presence or absence of inhibitors, with 100 nl of reservoir solution containing 0.2 M calcium acetate hydrate, 20% w/v PEG 3350, pH 7.3, and equilibration against 0.06 ml of reservoir solution, 20°C, X-ray diffraction structure determination and analysis at 2.4 A and 2.1 A resolution, respectively, molecular replacement, structure modeling [Levisson 2012]; hanging drop method, crystal structure of the P228A variant of Thermotoga maritima acetyl esterase, crystal structure of the Thermotoga maritima acetyl esterase complex with a substrate analog [Singh 2016]; in complex with 2-(2-oxo-1,3-dihydroindol-3-yl) acetate, hanging drop vapor diffusion method, using 0.05 M ammonium sulfate, 0.1 M Bis-Tris pH 6.5 and 30% (v/v) pentaerythritolethoxylate [Singh 2016]; crystal structure of the P228A variant is determined at 2.1 A resolution. The replacement does not affect the overall secondary, tertiary, and quaternary structures and moderately decreases the thermal stability [Singh 2017]; mutant enzyme P228A, hanging drop vapor diffusion method, using 0.05M ammonium sulfate, 0.1 M Bis-Tris pH 6.5 and 30% (v/v) pentaerythritolethoxylate [Singh 2017]
Cloning in Thermotoga maritima: gene TM0077, expression of N-terminally His-tagged wild-type enzyme in Escherichia coli and selenomethionine-labeled enzyme in Escherichia coli methionine auxotrophic strain DL41 [Levisson 2012]; expression in Escherichia coli BL21 [Hedge 2012]; expressed in Escherichia coli DH5alpha cells [Singh 2017]
Purification in Thermotoga maritima: recombinant N-terminally His-tagged wild-type and selenomethionine-labeled enzymes from Escherichia coli by nickel affinity chromatography, anion exchange chromatography, and gel filtration [Levisson 2012]
Names used in Thermotoga maritima: TM0077 [Levisson 2012, Hedge 2012, Singh 2017]; ACE [Singh 2016, Singh 2017]; CE7 acetyl esterase [Singh 2016]; TmAcE [Singh 2016]

Protein in Bacillus subtilis: studied in [Abbott 1976, Abbott 1975, Abbott 1978, Mitsushima 1995, Politino 1997, Takimoto 1999, Ma 2016]; strain ATCC6633 [Takimoto 1994]; cah (P94388) [Vincent 2003]; recombinant enzyme from Escherichia coli immobilized on an anion exchange resin [Takimoto 2004]; cah (M1JUH6) (gene Cah) [Tian 2014]; cah (M1JUH6) [Tao 2015]
Reaction and mechanism in Bacillus subtilis: cephalosporin C + H2O = deacetylcephalosporin C + acetate (mechanism) [Vincent 2003]
Natural substrates and products in Bacillus subtilis: cephalosporin C + H2O -> deacetylcephalosporin C + acetate [Takimoto 2004]; the enzyme has a double specificity on both the acetylated oligosaccharide, cf. EC 3.1.1.72, and cephalosporin C and 7-aminocephalosporanic acid [Tian 2014]
Substrates and products in Bacillus subtilis: 7-aminocephalosporanic acid + H2O -> acetate + deacetyl-7-aminocephalosporanic acid [Abbott 1976, Abbott 1975, Abbott 1978, Takimoto 1994, Takimoto 1999]; cephalothin + H2O -> acetate + deacetylcephalothin [Abbott 1975, Abbott 1978, Takimoto 1994, Takimoto 1999]; alpha-naphthyl acetate + H2O -> 1-naphthol + acetate [Abbott 1978]; cephalosporin C + H2O -> deacetylcephalosporin C + acetate [Abbott 1978, Takimoto 1994, Politino 1997, Takimoto 1999, Vincent 2003]; glucose pentaacetate + H2O -> ? [Abbott 1978]; monoacetin + H2O -> acetate + glycerol [Abbott 1978]; triacetin + H2O -> ? [Abbott 1978]; cephaloglycin + H2O -> acetate + (6R,7R)-7-{[(2R)-2-amino-2-phenylacetyl]amino}-3-(hydroxymethyl)-8-oxo-5-thia-1-azabicyclo[4.2.0]oct-2-ene-2-carboxylic acid [Takimoto 1994, Takimoto 1999]; cephapirin + H2O -> acetate + deacetylcephapirin [Takimoto 1994, Takimoto 1999]; p-nitrophenyl acetate + H2O -> 4-nitrophenol + acetate [Takimoto 1994, Politino 1997, Takimoto 1999]; deacetyl-7-aminocephalosporanic acid + ethylene glycol diacetate -> 7-aminocephalosporanic acid + ? [Politino 1997]; deacetyl-7-aminocephalosporanic acid + isopropenyl acetate -> 7-aminocephalosporanic acid + ? [Politino 1997]; 1,2,3,4-tetra-O--acetyl-xylopyranose + H2O -> ? [Vincent 2003]; 2,3,2',3',4'-penta-acetyl-xylobiose + H2O -> ? [Vincent 2003]; 3'-O-acetyl-2'-deoxyadenosine + H2O -> ? [Vincent 2003]; 4-nitrophenyl acetate + H2O -> 4-nitrophenol + acetate [Vincent 2003, Tian 2014]; 7-aminocephalosporanic acid + H2O -> deacetyl 7-aminocephalosporanic acid + acetate (product: reaction product is not less than 97.5% pure, only a negligible amount of deacetyl 7-aminocephalospornolactone detected) [Takimoto 2004]; 2-naphthyl acetate + H2O -> 2-naphthol + acetate [Tian 2014]; 3-naphthyl acetate + H2O -> 3-naphthol + acetate [Tian 2014]; 4-methylumbelliferyl acetate + H2O -> 4-methylumbelliferol + acetate [Tian 2014]; 4-nitrophenyl butyrate + H2O -> 4-nitrophenol + butyrate [Tian 2014]; glucose pentacetate + H2O -> ? [Tian 2014]; the enzyme hydrolyzes the ester linkages of the acetyl groups in both the xylose moieties of the acetylated xylan fragments [Tian 2014]; ethyl acetate + H2O2 -> ethanol + peracetic acid [Tao 2015]; glycerol triacetate + H2O2 -> glycerol diacetate + peracetic acid [Tao 2015]
Inhibitors (-) in Bacillus subtilis: acetate (competitive) [Abbott 1976, Abbott 1978]; deacetyl-7-aminocephalosporanic acid (competitive) [Abbott 1976, Abbott 1978]; acetate [Abbott 1975]; deacetyl-7-aminocephalosporanic acid [Abbott 1975]; acetate (competitive; weak) [Takimoto 1994]; Cu2+ [Takimoto 1994]; deacetyl-7-aminocephalosporanic acid (weak noncompetitive) [Takimoto 1994]; DFP [Takimoto 1994]; the weak product inhibitors do not prevent the completion of the deacetylation [Takimoto 1994]; N-tosyl-L-Lys chloromethyl ketone [Takimoto 1994]; Zn2+ [Takimoto 1994]; no inhibition by reaction products [Takimoto 2004]; Ag+ [Tian 2014]; Ba2+ (low inhibition at 1 mM) [Tian 2014]; Ca2+ (low inhibition at 1 mM) [Tian 2014]; Cd2+ (low inhibition at 1 mM) [Tian 2014]; Co2+ (low inhibition at 1 mM) [Tian 2014]; Cu2+ (strong inhibition at 1 mM) [Tian 2014]; diethyldicarbonate [Tian 2014]; Fe2+ (low inhibition at 1 mM) [Tian 2014]; Fe3+ (strong inhibition at 1 mM) [Tian 2014]; Mg2+ (low inhibition at 1 mM) [Tian 2014]; Mn2+ (low inhibition at 1 mM) [Tian 2014]; no inhibition by EDTA and K+ [Tian 2014]; PMSF [Tian 2014]; SDS (low inhibition at 1 mM) [Tian 2014]; Zn2+ (strong inhibition at 1 mM) [Tian 2014]; ethanol (product inhibition) [Tao 2015]
KM in Bacillus subtilis: 2.8 mM for 7-aminocephalosporanic acid [Abbott 1976, Abbott 1975, Abbott 1978]; 8.3 mM for cephalothin [Abbott 1975, Abbott 1978]; 0.46 mM for Triacetin [Abbott 1978]; 1 mM for p-nitrophenyl acetate [Takimoto 1994]; 6.5 mM for 7-aminocephalosporanic acid (strain ATCC6633) [Takimoto 1994]; 7.9 mM for 7-aminocephalosporanic acid (strain SHS 0133, FERM BP-2755) [Takimoto 1994]; 11.1 mM for cephalotin [Takimoto 1994]; 11.5 mM for cephaloglycin [Takimoto 1994]; 13.9 mM for cephapirin [Takimoto 1994]; 24 mM for cephalosporin C [Takimoto 1994]; 7.4 mM for 7-aminocephalosporanic acid (recombinant enzyme, 30°C) [Takimoto 1999]; 9.2 mM for cephaloglycin (recombinant enzyme) [Takimoto 1999]; 11.7 mM for cephalotin (recombinant enzyme) [Takimoto 1999]; 16.7 mM for cephapirin (recombinant enzyme) [Takimoto 1999]; 34.5 mM for cephalosporin C (recombinant enzyme) [Takimoto 1999]; 1.1 mM for H2O2 (free enzyme, pH 6.5, 25°C) [Tao 2015]; 1.15 mM for H2O2 (immobilized enzyme, pH 6.5, 25°C) [Tao 2015]; 140.7 mM for glycerol triacetate (free enzyme, pH 6.5, 25°C) [Tao 2015]; 315.3 mM for glycerol triacetate (immobilized enzyme, pH 6.5, 25°C) [Tao 2015]; 409.1 mM for ethyl acetate (free enzyme, pH 6.5, 25°C) [Tao 2015]
kcat in Bacillus subtilis: 55 s-1 for cephalothin [Takimoto 1994]; 80 s-1 for cephapirin [Takimoto 1994]
kcat/KM in Bacillus subtilis: 0.089 mM-1 s-1 for ethyl acetate (free enzyme, pH 6.5, 25°C) [Tao 2015]; 0.4 mM-1 s-1 for glycerol triacetate (immobilized enzyme, pH 6.5, 25°C) [Tao 2015]; 1.09 mM-1 s-1 for H2O2 (immobilized enzyme, pH 6.5, 25°C) [Tao 2015]; 2.53 mM-1 s-1 for glycerol triacetate (free enzyme, pH 6.5, 25°C) [Tao 2015]; 3.3 mM-1 s-1 for H2O2 (free enzyme, pH 6.5, 25°C) [Tao 2015]
Specific activity in Bacillus subtilis: 187.4 µmol/min/mg (hydrolysis of p-nitrophenyl acetate) [Takimoto 1994]; 210 µmol/min/mg [Takimoto 1999]; 2.72 µmol/min/mg (purified recombinant enzyme, pH 7.0, 40°C, substrate 4-nitrophenyl butyrate) [Tian 2014]; 741 µmol/min/mg (purified recombinant enzyme, pH 7.0, 40°C, substrate alpha-naphthyl acetate) [Tian 2014]; 962 µmol/min/mg (purified recombinant enzyme, pH 7.0, 40°C, substrate beta-naphthyl acetate) [Tian 2014]; 1086 µmol/min/mg (purified recombinant enzyme, pH 7.0, 40°C, substrate 4-methylumbelliferyl acetate) [Tian 2014]; 1245 µmol/min/mg (purified recombinant enzyme, pH 7.0, 40°C, substrate glucose pentacetate) [Tian 2014]; 2949 µmol/min/mg (purified recombinant enzyme, pH 7.0, 40°C, substrate 4-nitrophenyl acetate) [Tian 2014]
Function in Bacillus subtilis: evolution (the enzyme belongs to carbohydrate esterase family 7) [Tian 2014]
Variants in Bacillus subtilis: synthesis (synthesis of peracetic acid. Recombinant enzyme can be efficiently produced in a low-cost autoinduction medium with an activity of 6800 U/ml. Optimal synthesis of peracetic is achieved with 0.30 mg/ml crude enzyme, 300 mM glycerol triacetate, and 1 M hydrogen peroxide, pH 8.0, and 2°C, which produces approximately 150 mM of peracetic acid within 5 min. When immobilized on an acrylate amino resin, the activity of the immobilized enzyme is 383.7 U/g) [Tao 2015]
Subunits in Bacillus subtilis: octamer (8 * 35000, strain SHS 0133, SDS-PAGE) [Takimoto 1994, Takimoto 1999]; tetramer (strain ATCC6633) [Takimoto 1994]; hexamer (crystallographic data) [Vincent 2003]; hexamer (6 * 36000, recombinant enzyme, SDS-PAGE) [Tian 2014]; x * 35600, SDS-PAGE [Tao 2015]
Molecular weight in Bacillus subtilis: 190000 Da (gel filtration) [Abbott 1975]; 35000 Da (8 * 35000, strain SHS 0133, SDS-PAGE) [Takimoto 1994, Takimoto 1999]; 150000 Da (strain ATCC6633) [Takimoto 1994]; 280000 Da (strain SHS 0133, gel filtration) [Takimoto 1994]; 36000 Da (6 * 36000, recombinant enzyme, SDS-PAGE) [Tian 2014]; 223000 Da (recombinant enzyme, gel filtration) [Tian 2014]
pH optimum in Bacillus subtilis: 7 [Abbott 1975, Abbott 1978]; 8 (strain ATCC6633) [Takimoto 1994]; 8-8.5 [Takimoto 1994, Takimoto 1999]; 7 (assay at) [Tian 2014]
pH range in Bacillus subtilis: 5-10 (activity range, profile overview) [Tian 2014]
Temperature optimum in Bacillus subtilis: 40-50 °C [Abbott 1975, Abbott 1978]; 55 °C (strain SHS 0133, FERM BP-2755) [Takimoto 1994]; 55 °C [Takimoto 1999]; 40 °C (assay at) [Tian 2014]
Temperature range in Bacillus subtilis: 20-60 °C (20°C: about 40% of maximal activity, 60°C: about 10% of maximal activity) [Abbott 1975]; 30-75 °C (activity range, profile overview) [Tian 2014]
pH stability in Bacillus subtilis: 7-10 (37°C, 30 min, stable) [Takimoto 1994]; 4-11 (immobilized enzyme stable for at least 60 min at 20°C) [Takimoto 2004]; 10 (free enzyme shows highest activity after incubation at pH10 for 60 min at 20°C, about 15% of activity remaining after incubation at pH4) [Takimoto 2004]; 4.5-12 (purified recombinant enzyme, over 80% of maximal activity within this range) [Tian 2014]
Thermal stability in Bacillus subtilis: 25 °C (1 month, less than 20% loss of activity) [Abbott 1975]; 70 °C (salt-free enzyme, 5 min, 50% loss of activity) [Abbott 1975]; 80 °C (complete loss of activity after 5 min, activity is retained after 10 min in presence of 1.0 M phosphate buffer) [Abbott 1978]; 30 °C (pH 7.0, stable for at least 1 month) [Takimoto 1994]; 60 °C (pH 7.0, 30 min, stable up to) [Takimoto 1994]; 65 °C (pH 7.0, 30 min, 70% loss of activity) [Takimoto 1994]; 70 °C (pH 7.0, 30 min, complete loss of activity) [Takimoto 1994]; 25 °C [Politino 1997]; 50 °C (immobilized and free enzyme fully stable) [Takimoto 2004]; 40 °C (purified recombinant enzyme, pH 7.0, stable up to, loss of 10% activity after 120 h) [Tian 2014]; 50 °C (purified recombinant enzyme, pH 7.0, loss of 20% activity after 120 h) [Tian 2014]; 50 °C (purified recombinant enzyme, pH 7.0, loss of 60% activity after 120 h) [Tian 2014]; 60 °C (purified recombinant enzyme, pH 7.0, inactivation within 10 h) [Tian 2014]

References:
[Abbott 1976] Abbott, B.J.; Cerimele, B.; Fukuda, D.S. Immobilization of a cephalosporin acetylesterase by containment within an ultrafiltration device (1976), Biotechnol. Bioeng., 18, 1033-1042.
[Abbott 1975] Abbott, B.J.; Fukuda, D.S. Physical properties and kinetic behavior of a cephalosporin acetylesterase produced by Bacillus subtilis (1975), Appl. Microbiol., 30, 413-419.
[Abbott 1978] Abbott, B.J.; Fukuda, D.S. Cephalosporin acetylesterase (Bacillus subtilis) (1978), Methods Enzymol., 43, 731-734.
[Takimoto 1994] Takimoto, A.; Mitsushima, K.; Yagi, S.; Sonoyama, T. Purification, characterization and partial amino acid sequences of a novel cephalosporin-C deacetylase from Bacillus subtilis (1994), J. Ferment. Bioeng., 77, 17-22.
[Mitsushima 1995] Mitsushima, K.; Takimoto, A.; Sonoyama, T.; Yagi, S. Gene cloning, nucleotide sequence, and expression of a cephalosporin-C deacetylase from Bacillus subtilis (1995), Appl. Environ. Microbiol., 61, 2224-2229.
[Politino 1997] Politino, M.; Tonzi, S.M.; Burnett, W.V.; Romancik, G.; Usher, J.J. Purification and characterization of a cephalosporin esterase from Phodosporidium toruloides (1997), Appl. Environ. Microbiol., 63, 4807-4811.
[Takimoto 1999] Takimoto, A.; Yagi, S.; Mitsushima, K. High-level expression, purification, and some properties of a recombinant cephalosporin-C deacetylase (1999), J. Biosci. Bioeng., 87, 456-462.
[Vincent 2003] Vincent, F.; Charnock, S.J.; Verschueren, K.H.; Turkenburg, J.P.; Scott, D.J.; Offen, W.A.; Roberts, S.; Pell, G.; Gilbert, H.J.; Davies, G.J.; Brannigan, J.A. Multifunctional xylooligosaccharide/cephalosporin C deacetylase revealed by the hexameric structure of the Bacillus subtilis enzyme at 1.9A resolution (2003), J. Mol. Biol., 330, 593-606.
[Takimoto 2004] Takimoto, A.; Takakura, T.; Tani, H.; Yagi, S.; Mitsushima, K. Batch production of deacetyl 7-aminocephalosporanic acid by immobilized cephalosporin-C deacetylase (2004), Appl. Microbiol. Biotechnol., 65, 263-267.
[Tian 2014] Tian, Q.; Song, P.; Jiang, L.; Li, S.; Huang, H. A novel cephalosporin deacetylating acetyl xylan esterase from Bacillus subtilis with high activity toward cephalosporin C and 7-aminocephalosporanic acid (2014), Appl. Microbiol. Biotechnol., 98, 2081-2089.
[Levisson 2012] Levisson, M.; Han, G.W.; Deller, M.C.; Xu, Q.; Biely, P.; Hendriks, S.; Ten Eyck, L.F.; Flensburg, C.; Roversi, P.; Miller, M.D.; McMullan, D.; von Delft, F.; Kreusch, A.; Deacon, A.M.; van der Oost, J.; Lesley, S.A.; Elsliger, M.A.; Kengen, S.W.; Wilson, I.A. Functional and structural characterization of a thermostable acetyl esterase from Thermotoga maritima (2012), Proteins, 80, 1545-1559.
[Singh 2016] Singh, M.; Manoj, N. Crystal structure of Thermotoga maritima acetyl esterase complex with a substrate analog Insights into the distinctive substrate specificity in the CE7 carbohydrate esterase family (2016), Biochem. Biophys. Res. Commun., 476, 63-68 .
[Hedge 2012] Hedge, M.; Gehring, A.; Adkins, C.; Weston, L.; Lavis, L.; Johnson, R. The structural basis for the narrow substrate specificity of an acetyl esterase from Thermotoga maritima (2012), Biochim. Biophys. Acta, 1824, 1024-1030 .
[Singh 2017] Singh, M.; Manoj, N. Structural role of a conserved active site cis proline in the Thermotoga maritima acetyl esterase from the carbohydrate esterase family 7 (2017), Proteins, 85, 694-708 .
[Ma 2016] Ma, X.; Zhu, Y.; Sun, M.; Yang, S.; Su, E.; Wei, D. High-level expression of Cephalosporin C deacetylase from Bacillus subtilis SIL3 in Escherichia coli by a multilevel collaborative strategy (2016), Biochem. Eng. J., 114, 183-190 .
[Tao 2015] Tao, W.; Xu, Q.; Huang, H.; Li, S. Efficient production of peracetic acid in aqueous solution with cephalosporin-deacetylating acetyl xylan esterase from Bacillus subtilis (2015), Process Biochem., 50, 2121-2127 .